GPRASP1: innate immunity interactions
Curated in InnateDB. Organism: Homo sapiens.

GASP physically associates with AVPR2 (physical association). pull down, PMID 15452121
GASP physically associates with Oprm1 (physical association). pull down, PMID 15452121
GPRASP1 physically associates with ADRB1 (physical association). pull down, PMID 15452121
GPRASP1 physically associates with AGTR1 (physical association). pull down, PMID 15452121
GPRASP1 physically associates with CHRM1 (physical association). pull down, PMID 15452121
GPRASP1 physically associates with CHRM3 (physical association). pull down, PMID 15452121
GPRASP1 physically associates with CHRM4 (physical association). pull down, PMID 15452121
GPRASP1 physically associates with CHRM5 (physical association). pull down, PMID 15452121
GPRASP1 physically associates with CXCR2 (physical association). pull down, PMID 15452121
GPRASP1 physically associates with F2R (physical association). pull down, PMID 15452121
GPRASP1 physically associates with F2RL1 (physical association). pull down, PMID 15452121
GPRASP1 physically associates with Glp1r (physical association). pull down, PMID 15452121
GPRASP1 physically associates with MLNR (physical association). pull down, PMID 15452121
GPRASP1 physically associates with OXTR (physical association). pull down, PMID 15452121
GPRASP1 physically associates with Oprd1 (physical association). pull down, PMID 12142540
GPRASP1 physically associates with Oprd1 (physical association). pull down, PMID 15452121
GPRASP1 physically associates with TACR1 (physical association). pull down, PMID 15452121
GPRASP1 physically associates with TACR2 (physical association). pull down, PMID 15452121
GPRASP1 physically associates with TACR3 (physical association). pull down, PMID 15452121